Organism: Mus musculus
Source: miRTarBase
Content: experimentally tested microRNA to target interactions; genes are those of the organism named

Weak evidence from HITS-CLIP聽, PMID 24038734 (1):
Vav3

microRNA: hsa-miR-519e-5p
